Organism: Homo sapiens

Steps, following the curated links (steps without a link are placed after those that make their inputs):

1. CYP1A2,3A4,3A5,2A13 oxidise AFB1 to AFXBO
Equation: AFB1 + NADPH + O2 + H+ => H2O + AFXBO + NADP+
Compartment: cytosol
Catalyst: CYP1A2,3A4,3A5,2A13 [endoplasmic reticulum membrane], monooxygenase activity
Aflatoxin B1 (AFB1) requires microsomal oxidation to produce epoxides which cause the toxic and carcinogenic effects. In humans, cytochrome P450 enzymes produce epoxide stereoisomers of AFB1, the most potent being aflatoxin exo-8,9-oxide (AFXBO). This conversion is carried out by at least four P450s; 1A2, 3A4, 3A5 and 2A13. CYP3A4 mainly produces the exo form whereas CYP1A2 produces a racemic mixture of exo and endo forms (Gallagher et al. 1996, He et al. 2006).
Where:
  AFB1 = aflatoxin B1
  AFXBO = aflatoxin B1 exo-8,9-epoxide
  CYP1A2,3A4,3A5,2A13 = any of CYP3A4, CYP1A2, CYP2A13, CYP3A5
PMID: 16385575, 8975785
Leads to: step 5, step 2, step 8
Leads on, in another pathway, to: MGST trimers conjugate GSH with luminal substrates

2. AFXBO hydrolyses non-enzymatically to AFBDHD
Equation: H2O + AFXBO => AFBDHD
Compartment: cytosol
The exo- and endo-epoxides of aflatoxin B1 are unstable in water and can undergo rapid non-enzymatic hydrolysis to AFB1-8,9-dihydrodiol (AFBDHD) (Johnson et al. 1997, Guengerich et al. 1998).
Where:
  AFBDHD = aflatoxin B1 8,9-dihydrodiol
PMID: 9675258, 9208174
Leads to: step 3

3. AFBDHD hydrolyses non-enzymatically to AFBDHO
Equation: H2O + AFBDHD => AFBDHO
Compartment: cytosol
Aflatoxin B1-8,9-dihydrodiol (AFBDHD) undergoes base-catalysed rearrangement to aflatoxin B1 dialdehyde (AFBDHO) that can react with protein lysine residues (not shown here) (Guengerich et al. 1998).
Where:
  AFBDHO = aflatoxin B1 dialdehyde
PMID: 9675258
Leads to: step 4

4. AKR dimers reduce AFBDHO to AFBDOH
Equation: NADPH + AFBDHO + H+ => AFBDOH + NADP+
Compartment: cytosol
Catalyst: AKR dimers, alcohol dehydrogenase (NADP+) activity (EC 1.1.1.2)
Aflatoxin B1 aldehyde reductases (AKR7A2, AKR7A3 and AKR7L) are dimeric, cytosolic, NADPH-dependent enzymes able to catalyse the reduction of aflatoxin B1 dialdehyde (AFBDHO) to aflatoxin B1-6,8-dialcohol (AFBDOH) (Ellis et al. 2003, Bodreddigari et al. 2008, Ireland et al. 1998, Guengerich et al. 2001). AKRs can turnover a vast range of substrates, including drugs, carcinogens, and reactive aldehydes. They play central roles in the metabolism of these agents, leading to either their bioactivation or detoxication (Jin & Penning 2007). The dialcohol is excreted in urine by conjugation with glucuronide (not shown here).
Where:
  AFBDOH = aflatoxin B1 triol
  AKR dimers = any of AKR7A2 dimer, AKR7A3 dimer, AKR7L dimer
  AKR7A2 dimer = complex of 2 AKR7A2
  AKR7A3 dimer = complex of 2 AKR7A3
  AKR7L dimer = complex of 2 AKR7L
PMID: 9576847, 16970545, 11409944, 18416522, 12727802

5. AFXBO translocates from cytosol to nucleoplasm
Equation: AFXBO [cytosol] => AFXBO [nucleoplasm]
For the reactive metabolite aflatoxin B1-exo-8,9-epoxide (AFBO) to react with DNA, it must translocate to the nucleus. This mechanism of translocation is thought to be simple diffusion (Guengerich et al. 1998).
PMID: 9675258
Leads to: step 6

6. AFXBO binds DNA
Equation: DNA + AFXBO => AFXBO:DNA
Compartment: nucleoplasm
Aflatoxin B1 (AFB1), a category I known human carcinogen and the most potent genotoxic agent, is mutagenic in many model systems. Aflatoxin B1 exo-8,9-epoxide (AFXBO) binds to DNA to form the predominant 8,9-dihydro-8-(N7 guanyl)-9-hydroxy-AFB1 (AFB1-N7-Gua) adduct. AFB1-N7-Gua confers the mutagenic properties of the compound (Raney et al. 1993, Bedard & Massey 2006).
Where:
  AFXBO:DNA = complex of DNA, AFXBO
PMID: 16458422, 8448352

7. CYP1A2, 3A4 oxidise AFB1 to AFNBO
Equation: AFB1 + NADPH + O2 + H+ => AFNBO + H2O + NADP+
Compartment: cytosol
Catalyst: CYP1A2,3A4 [endoplasmic reticulum membrane], monooxygenase activity
Aflatoxin B1 (AFB1) requires microsomal oxidation to produce epoxides which cause the toxic and carcinogenic effects. In humans, cytochrome P450 enzymes produce epoxide stereoisomers of AFB1, the most potent being aflatoxin exo-8,9-oxide (AFNBO). CYP3A4 and CYP1A2 can also produce aflatoxin B1-endo-8,9-epoxide (Raney et al. 1992, Ueng et al. 1995).
Where:
  AFNBO = aflatoxin B1 endo-8,9-oxide
  CYP1A2,3A4 = any of CYP3A4, CYP1A2
PMID: 1504254, 7766804
Leads to: step 8

8. MGST trimers transfer GS from GSH to AFXBO and AFNBO
Equation: AFXBO,AFNBO + GSH => AFXBO-SG,AFNBO-SG
Compartment: cytosol
Catalyst: MGST trimers [endoplasmic reticulum membrane], glutathione transferase activity (EC 2.5.1.18)
The microsomal glutathione S-transferases (MGSTs) catalyse the nucleophilic attack by reduced glutathione (GSH) on nonpolar compounds that contain an electrophilic C, N, or S atom. Three major families of proteins are widely distributed in nature. The cytosolic and mitochondrial GST families comprise soluble enzymes that are only distantly related whilst the third family comprises microsomal GST, referred to as membrane-associated proteins in eicosanoid and glutathione (MAPEG) metabolism. Three members of this family function as detoxification enzymes, MGST1-3 (DeJong et al. 1988, Kelner et al. 1996, Jakobsson et al. 1996, Jakobsson et al. 1997). Electron crystallography studies in rat Mgst1 indicate these enzymes function as homotrimers (Holm et al. 2002). Both aflatoxin B1 exo- and endo-epoxides (AFXBO and AFNBO) conjugate with glutathione. These conjugates are eventually excreted in urine as mercapturic acids.
Where:
  AFXBO,AFNBO = any of AFNBO, AFXBO
  GSH = glutathionate(1-)
  AFXBO-SG,AFNBO-SG = any of AFNBO-SG, AFXBO-SG
  AFNBO-SG = Aflatoxin B1 endo glutathione conjugate
  AFXBO-SG = Aflatoxin B1 exo glutathione conjugate
  MGST trimers = any of MGST1 trimer, MGST2 trimer, MGST3 trimer
  MGST1 trimer = complex of 3 MGST1(1-155)
  MGST2 trimer = complex of 3 MGST2
  MGST3 trimer = complex of 3 MGST3
PMID: 3372534, 8703034, 8812420, 9278457, 11904223
Leads to: step 9

9. AFXBO-SG, AFNBO-SG translocate from cytosol to extracellular region
Equation: AFXBO-SG,AFNBO-SG [cytosol] => AFXBO-SG,AFNBO-SG [extracellular region]
As glutathione conjugates of aflatoxin exo-and endo-epoxides are secreted from the cell, they undergo several hydrolysis steps before they form the mercapturic acid form which is excreted in urine (Heisterkamp et al. 2008). The mechanism of translocation is unknown.
PMID: 18357469
Leads to: step 10

10. GGTs hydrolyse glutamate from AFXBO-SG, AFNBO-SG
Equation: H2O + AFXBO-SG,AFNBO-SG => L-Glu + AFXBO-CG,AFNBO-CG
Compartment: extracellular region
Catalyst: GGT dimers [plasma membrane], glutathione gamma-glutamate hydrolase (EC 3.4.19.13)
To be excreted in urine, glutathione conjugates undergo several hydrolysis steps to form mercapturic acids which are readily excreted. The first step is the hydrolysis of a gamma-glutamyl residue from the conjugate catalysed by gamma-glutamyltransferases (GGTs). These are membrane-bound, heterodimeric enzymes composed of light and heavy peptide chains. GGT1 and 2 are well characterised while GGT3P, 5, 6 and 7 are putative transferases. Extracellular glutathione or its conjugates can be hydrolysed to give cysteinylglycine (CG, or CG conjugates) and free glutamate (L-Glu) (Heisterkamp et al. 2008, Tate & Ross 1977, Pawlak et al. 1989).
Where:
  L-Glu = L-glutamate(1-)
  AFXBO-CG,AFNBO-CG = any of AFNBO-CG, AFXBO-CG
  AFNBO-CG = Aflatoxin B1 endo-cysteinylglycine conjugate
  AFXBO-CG = Aflatoxin B1 exo-cysteinylglycine conjugate
  GGT dimers = any of GGT1 dimer, GGT5 dimer, GGT6 dimer, GGT7 dimer, GGT3P dimer
  GGT1 dimer = complex of GGT1(381-569), GGT1(1-380)
  GGT5 dimer = complex of GGT5(388-586), GGT5(1-387)
  GGT6 dimer = complex of GGT6(1-?), GGT6(?-493)
  GGT7 dimer = complex of GGT7(1-472), GGT7(473-662)
  GGT3P dimer = complex of GGT3P(381-568), GGT3P(1-380)
PMID: 19463, 18357469, 2573352
Leads to: step 11

11. DPEPs hydrolyse glycine from AFXBO-CG, AFNBO-CG
Equation: AFXBO-CG,AFNBO-CG => AFXBO-C,AFNBO-C + Gly
Compartment: extracellular region
Catalyst: DPEP1,2 dimers [plasma membrane], dipeptidase activity (EC 3.4.13.21, 3.4.13.19, 3.4.13.18)
In the formation of mercapturic acid from glutathione conjugates, first a glutamate residue is hydrolysed from the conjugate then a glycine residue (Gly). Dipeptidases 1 and 2 (DPEP1,2) perform this second hydrolysis. DPEP3, previously thought to function similarly, has more recently been shown to lack dipeptidase activity (Hayashi et al. 2020). They are membrane-bound, homodimeric enzymes which require zinc ions for activity. DPEP1 has been characterised (Satoh et al. 1993, 1994, Nitanai et al. 2002) whereas DPEP2 is thought to function as DPEP1 based on similarity.
Where:
  AFXBO-C,AFNBO-C = any of AFNBO-C, AFXBO-C
  AFNBO-C = Aflatoxin B1 endo-cysteinyl-conjugate
  AFXBO-C = Aflatoxin B1 exo-cysteinyl-conjugate
  Gly = glycine zwitterion
  DPEP1,2 dimers = any of DPEP1 dimer, DPEP2 dimer
  DPEP1 dimer = complex of 2 DPEP1, Zn2+
  DPEP2 dimer = complex of Zn2+, 2 DPEP2
PMID: 32325220, 8439558, 12144777, 7764673
Leads to: step 12

12. AFXBO-C, AFNBO-C translocate from extracellular region to cytosol
Equation: AFXBO-C,AFNBO-C [extracellular region] => AFXBO-C,AFNBO-C [cytosol]
To be transformed into mercapturic acids, the endo and exo forms of aflatoxin B1 cysteine-S-conjugates (AFNBO-C, AFXBO-C) translocate into cells (Guengerich et al. 1998, Wu et al. 2009). The mechanism of translocation is unknown.
PMID: 9675258, 19514968
Leads to: step 13

13. Unknown NAT transfers COCH3 to AFXBO-C, AFNBO-C
Equation: Ac-CoA + AFXBO-C,AFNBO-C => CoA-SH + H+ + AFXBO-NAC,AFNBO-NAC
Compartment: cytosol
Catalyst: unknown N-acetyltransferase, L-cysteine-S-conjugate N-acetyltransferase activity (EC 2.3.1.80)
An unknown cysteine-S-conjugate N-acetyltransferase (NAT) catalyses the transfer of an acetyl group from acetyl CoA (Ac-CoA) to the exo and endo forms of aflatoxin B1-cysteinyl conjugates (AFXBO-C, AFNBO-C). The resultant N-acetylcysteine-S-conjugate is termed a mercapturic acid which is readily excreted in urine (Hinchman & Ballatori 1994).
Where:
  Ac-CoA = acetyl-CoA(4-)
  CoA-SH = coenzyme A(4-)
  AFXBO-NAC,AFNBO-NAC = any of AFNBO-NAC, AFXBO-NAC
  AFNBO-NAC = Aflatoxin B1 endo-N-acetylcysteine conjugate
  AFXBO-NAC = Aflatoxin B1 exo-N-acetylcysteine conjugate
PMID: 8145281
Leads to: step 14, step 15

14. ACY1:Zn2+ dimer hydrolyses mercapturic acids
Equation: H2O + AFXBO-NAC,AFNBO-NAC => AFXBO-C,AFNBO-C + acetate
Compartment: cytosol
Catalyst: ACY1:Zn2+ dimer, aminoacylase activity (EC 3.5.1.14)
Cytosolic aminocyclases 1 and 3 (ACY1,3) can hydrolyse N-acylated amino acids and N-acylcysteine-S-conjugates (Lindner et al. 2003). They are functional as dimers and utilise zinc as a cofactor.
Where:
  ACY1:Zn2+ dimer = complex of 2 ACY1, 4 Zn2+
PMID: 12933810

15. ACY3:Zn2+ dimer hydrolyses mercapturic acids
Equation: H2O + AFXBO-NAC,AFNBO-NAC => AFXBO-C,AFNBO-C + acetate
Compartment: cytosol
Catalyst: ACY3:Zn2+ dimer, aminoacylase activity (EC 3.5.1.14)
Cytosolic aminocyclases 1 and 3 (ACY1,3) can hydrolyse N-acylated amino acids and N-acylcysteine-S-conjugates (Lindner et al. 2003). They are functional as dimers and utilise zinc as a cofactor.
Where:
  ACY3:Zn2+ dimer = complex of 2 ACY3, 2 Zn2+
PMID: 12933810

16. CYP1A2 hydroxylates AFB1 to AFM1
Equation: AFB1 + NADPH + O2 + H+ => AFM1 + H2O + NADP+
Compartment: cytosol
Catalyst: CYP1A2 [endoplasmic reticulum membrane], monooxygenase activity
Aflatoxin B1 (AFB1) undergoes extensive oxidation, which is catalysed by cytochrome P450s. In addition to formation of the 8,9-oxide, oxidation by CYP1A2 yields a stable metabolite, aflatoxin M1 (AFM1), that is excreted in milk and urine (Ueng et al. 1995). AFM1 is less carcinogenic or mutagenic than AFB1, but is equally toxic.
Where:
  AFM1 = aflatoxin M1
PMID: 7766804
Leads to: step 17

17. CYP2A13 oxidises AFM1 to AFM1E
Equation: NADPH + O2 + AFM1 + H+ => AFM1E + H2O + NADP+
Compartment: cytosol
Catalyst: CYP2A13 [endoplasmic reticulum membrane], monooxygenase activity
Cytochrome P450 2A13 is able to oxidise aflatoxin M1 (AFM1) to the reactive aflatoxin M1 epoxide (AFM1E) (He et al. 2006). AFM1E is less carcinogenic or mutagenic than aflatoxin B1-exo-8,9-epoxide (AFBO), but is equally toxic. AFM1E would usually be detoxified by conjugation with glutathione, eventually excreted in urine as a mercapturic acid (not shown here).
Where:
  AFM1E = aflatoxin M1 8,9-epoxide
PMID: 16385575

18. CYP3A4,5 hydroxylates AFB1 to AFQ1
Equation: AFB1 + NADPH + O2 + H+ => AFQ1 + H2O + NADP+
Compartment: cytosol
Catalyst: CYP3A4,5 [endoplasmic reticulum membrane], monooxygenase activity
Metabolites that are formed from aflatoxin B1 (AFB1) include AFQ1, AFM1 and AFP1 (Gallagher et al. 1996). These metabolites and other naturally occurring aflatoxins (G1, B2 and G2) are poorer substrates for epoxidation and, consequently, are less mutagenic, carcinogenic and toxic than AFB1. AFB1 metabolites can be useful biomarkers of human exposure to aflatoxins and AFM1, AFQ1 and AFP1 have all been detected in human urine samples (Groopman et al. 1985). Cytochrome P450 3A4 and 3A5 are the predominant enzymes involved in AFQ1 (3-hydroxy aflatoxin) production (Raney et al. 1992).
Where:
  AFQ1 = aflatoxin Q1
  CYP3A4,5 = any of CYP3A4, CYP3A5
PMID: 3931076, 8975785, 1643250

Genes (19): ACY1, ACY3, AKR7A2, AKR7A3, AKR7L, CYP1A2, CYP2A13, CYP3A4, CYP3A5, DPEP1, DPEP2, GGT1, GGT3P, GGT5, GGT6, GGT7, MGST1, MGST2, MGST3

Name of the pathway: Aflatoxin activation and detoxification
Reactome R-HSA-5423646; GO: aflatoxin metabolic process (GO:0046222)

Parent pathway: Biological oxidations

Aflatoxins are among the principal mycotoxins produced as secondary metabolites by the molds Aspergillus flavus and Aspergillus parasiticus that contaminate economically important food and feed crops (Wild & Turner 2002). Aflatoxin B1 (AFB1) is the most potent naturally occurring carcinogen known and is also an immunosuppressant. It is a potent hepatocarcinogenic agent in many species, and has been implicated in the etiology of human hepatocellular carcinoma. Poultry, especially turkeys, are extremely sensitive to the toxic and carcinogenic action of AFB1 present in animal feed, resulting in multi-million dollar losses to the industry. Discerning the biochemical and molecular mechanisms of this extreme sensitivity of poultry to AFB1 will help with the development of new strategies to increase aflatoxin resistance (Rawal et al. 2010, Diaz & Murcia 2011).
AFB1 has one major genotoxic metabolic fate, conversion to AFXBO, and several others that are less mutagenic but that can still be quite toxic. AFB1 can be oxidised to the toxic AFB1 exo 8,9 epoxide (AFXBO) product by several cytochrome P450 enzymes, especially P450 3A4 in the liver. This 8,9 epoxide can react with the N7 atom of a guanyl base of DNA to produce adducts by intercalating between DNA base pairs. The exo epoxide is unstable in solution, however, and can react spontaneously to form a diol that is no longer reactive with DNA. The diol product in turn undergoes base-catalysed rearrangement to a dialdehyde that can react with protein lysine residues. AFB1 can also be metabolised to products (AFQ1, AFM1, AFM1E) which have far less genotoxic consequences than AFB1. The main route of detoxification of AFB1 is conjugation of its reactive 8,9-epoxide form with glutathione (GSH). This reaction is carried out by trimeric glutathione transferases (GSTs), providing a chemoprotective mechanism against toxicity. Glutathione conjugates are usually excreted as mercapturic acids in urine (Guengerich et al. 1998, Hamid et al. 2013). The main metabolic routes of aflatoxin in humans are described here.
PMID: 12435844, 9675258, 19514968, 23599745